Enzyme: spectinabilin polyketide synthase system
EC 2.3.1.290
Class: Transferases > Acyltransferases > Transferring groups other than aminoacyl groups
Systematic name: malonyl-CoA/(S)-methylmalonyl-CoA:4-nitrobenzoyl-CoA (methyl)malonyltransferase (demethyldeoxyspectinabilin-forming)
Also called: norAA'BC (gene names); spectinabilin polyketide synthase complex

[Reaction]
4-nitrobenzoyl-CoA + malonyl-CoA + 6 (S)-methylmalonyl-CoA + 6 NADPH + 4 H+ = demethyldeoxyspectinabilin + 7 CO2 + 8 CoA + 6 NADP+ + 5 H2O

[Reactions in KEGG]
4-Nitrobenzoyl-CoA + Malonyl-CoA + 6 (S)-Methylmalonyl-CoA + 6 NADPH + 6 H+ <=> Demethyldeoxyspectinabilin + 7 CO2 + 8 CoA + 6 NADP+ + 5 H2O (R12468)

[Substrates]
4-nitrobenzoyl-CoA; malonyl-CoA; (S)-methylmalonyl-CoA; NADPH; H+

[Products]
demethyldeoxyspectinabilin; CO2; CoA; NADP+; H2O

[Comment]
This polyketide synthase, characterized from the bacteria Streptomyces orinoci and Streptomyces spectabilis, generates the backbone of the antibiotic spectinabilin. It is composed of 6 modules that total 28 domains and is encoded by four genes. The enzyme accepts the unusual starter unit 4-nitrobenzoyl-CoA and extends it by 6 molecules of (S)-methylmalonyl-CoA and a single molecule of malonyl-CoA. The first module (encoded by norA) is used twice in an iterative fashion, so that the seven Claisen condensation reactions are catalysed by only six modules. The iteration becomes possible by the transfer of the [acp]-bound polyketide intermediate back to the ketosynthase (KS) domain on the opposite polyketide synthase strand (polyketides are homodimeric).

[Orthologs]
spectinabilin polyketide synthase system NorB (norB, K23748)
spectinabilin polyketide synthase system NorA (norA, K23747)
spectinabilin polyketide synthase system NorC (norC, K23749)

[History]
EC 2.3.1.290 created 2019

[References]
Traitcheva N et al. Non-colinear polyketide biosynthesis in the aureothin and neoaureothin pathways: an evolutionary perspective. Chembiochem 8:1841-9 (2007) PMID:17763486
Choi YS et al. Cloning and heterologous expression of the spectinabilin biosynthetic gene cluster from Streptomyces spectabilis. Mol Biosyst 6:336-8 (2010) PMID:20094652
